seleno-amino acid biosynthesis (plants) (MetaCyc pathway; reactions matched in BKMS-react)

1. acetyl-CoA + L-serine = CoA + O-acetyl-L-serine
   enzyme: serine O-acetyltransferase (EC 2.3.1.30) [Escherichia coli K-12 cysE; Arabidopsis thaliana SAT1, SAT2, SAT3, SAT4, SAT5; Bacillus subtilis subsp. subtilis str. 168 cysE]
   note: natural substrates
   ids: KEGG R00586; MetaCyc SERINE-O-ACETTRAN-RXN; SABIO-RK 986; BRENDA BR44030
2. O-acetyl-Ser + selenide = selenocysteine + acetate
   enzyme: S-sulfo-L-cysteine synthase (O-acetyl-L-serine-dependent) (EC 2.5.1.144) [Arabidopsis thaliana CS26]; cysteine synthase (EC 2.5.1.47) [Saccharomyces cerevisiae S288C MET17, MCY1, HSU1; Escherichia coli K-12 cysK, cysM; Arabidopsis thaliana DES1, CYSC1, CYSD1, CYSD2, OASA1, OASC, OASB; Bacillus subtilis subsp. subtilis str. 168 cysK, ytkP]
   note: This is an alternative reaction of |FRAME: ACSERLY-RXN "EC 2.5.1.47, cysteine synthase"|, which utilizes |FRAME: CPD-678| instead of |FRAME: HS|.; natural substrates
   ids: KEGG R03601; MetaCyc RXN-12726; BRENDA BS354300
3. Selenohomocysteine + 5-Methyltetrahydropteroyltri-L-glutamate <=> L-Selenomethionine + Tetrahydropteroyltri-L-glutamate
   enzyme: methionine synthase (EC 2.1.1.13) [Homo sapiens MTR; Mus musculus Mtr; Escherichia coli K-12 metH]; 5-methyltetrahydropteroyltriglutamate-homocysteine S-methyltransferase (EC 2.1.1.14) [Saccharomyces cerevisiae S288C MET6; Escherichia coli K-12 metE; Arabidopsis thaliana MS1, MS2, MS3; Bacillus subtilis subsp. subtilis str. 168 metE]
   note: The enzyme from Escherichia coli acts only on 5-methyl-tetrahydropteroylpolyglutamate (CH3-H4PteGlun) molecules which contain 2 or more glutamate residues |CITS: [10625458]|.  ; natural substrates
   ids: KEGG R09365; MetaCyc RXN-12730
4. L-selenocysteine + O-phospho-L-homoserine = phosphate + L-selenocystathionine
   enzyme:  (EC 2.5.1)
   note: natural substrates
   ids: MetaCyc RXN-12728
5. L-Selenocystathionine + H2O <=> Selenohomocysteine + Ammonia + Pyruvate
   enzyme: cysteine-S-conjugate beta-lyase (EC 4.4.1.13) [Homo sapiens KYAT1, KYAT3; Mus musculus Kyat1, Kyat3; Saccharomyces cerevisiae S288C IRC7, STR3; Escherichia coli K-12 malY, metC; Arabidopsis thaliana At3g57050; Bacillus subtilis subsp. subtilis str. 168 patB, metC]
   note: multi-step reaction; The enzyme from some sources also acts on L-cystine, forming pyruvate, ammonia and cysteine persulfide, and a number of related compounds.  Possibly identical, in Saccharomyces cerevisiae, with EC 4.4.1.6.; natural substrates, multi-step reaction
   ids: KEGG R04941; MetaCyc RXN-12729
Gene names in square brackets are Swiss-Prot proteins with that EC number.